MNXR195559: R05058

Reaction: Delta(12)-prostaglandin J2 (MNXM1371999) = prostaglandin J2 (MNXM7704)
Mass and charge balanced.

The same reaction in each source database:
- KEGG R05058: Prostaglandin J2 <=> Delta-12-Prostaglandin J2
- MetaCyc RXN-23406: prostaglandin J2 => Delta12,14-prostaglandin J2
- Rhea 53548: prostaglandin J2 = Delta(12)-prostaglandin J2
- ModelSEED rxn03430 (R05058): PGJ2 = delta-12-PGJ2
